C1b-C1x:O2b+*-*+C1y:C2b-C2x; C1b-C1y:*-C1y:C1b+C2b-C1y+C1y; C1b-C1y:*-C1z:C1b+C2c-C1y+C2y; C2b-C1y:*-C1x:C1b+C2c-C1y+C1z; C2b-C1y:*-C1y:C1b+C2c-C1x+C1c; C2b-C2x:*-*:C1b+C2c-C1x+C2y; C2c-C1c:*-*:C1a+C1a+C2b-C1a+C1a+C1y; C2c-C1z:*-C1y:C1a+C1b+C2b-C1a+C1x+C1y; C2c-C2y:*-*:C1a+C1b+C2b-C1a+C1y+C2x
KEGG reaction class RC03204 (atom-type changes at the reaction centre, the different atoms and the matched atoms)

[Substrate-product pairs]
- trans,trans-Farnesyl diphosphate / alpha-Copaene

[Reactions]
- trans,trans-Farnesyl diphosphate <=> alpha-Copaene + Diphosphate (R10584)
